beta-D-Man-(1->3)-alpha-D-GalNAc-diphospho-ditrans,octacis-undecaprenol (cpd47248) in ModelSEED biochemistry

formula C69H113NO17P2, charge -2, mass 1290.596; SMILES CC(=O)N[C@H]1[C@@H](OP(=O)([O-])OP(=O)([O-])OC/C=C(/C)CC/C=C(/C)CC/C=C(/C)CC/C=C(/C)CC/C=C(/C)CC/C=C(/C)CC/C=C(/C)CC/C=C(/C)CC/C=C(\C)CC/C=C(\C)CCC=C(C)C)O[C@H](CO)[C@H](O)[C@@H]1O[C@@H]1O[C@H](CO)[C@@H](O)[C@H](O)[C@@H]1O; InChIKey WZXSCLOEBAZOTJ-APQXPQQTSA-L

Synonyms: beta-D-mannopyranosyl-(1->3)-N-acetyl-alpha-D-galactosaminyldiphospho-ditrans,octacis-undecaprenol

MetaCyc CPD-23886

Formed in:
- GDP-mannose + N-Acetyl-alpha-D-galactosaminyl-diphospho-ditrans,octacis-undecaprenol <=> GDP + H+ + beta-D-Man-(1->3)-alpha-D-GalNAc-diphospho-ditrans,octacis-undecaprenol (rxn58967)
Consumed in:
- GDP-mannose + beta-D-Man-(1->3)-alpha-D-GalNAc-diphospho-ditrans,octacis-undecaprenol <=> GDP + H+ + alpha-D-Man-(1->2)-beta-D-Man-(1->3)-alpha-D-GalNAc-PP-Und (rxn59928)